Cd2ap mouse PMID:26358779
Organism: Mus musculus
Type: Gene Ontology causal activity model
Gene products: Cd2ap

Activities:
1. activity of Cd2ap [mutant phenotype: PMID 26358779]
   is causally upstream of or within maintenance of blood-brain barrier [mutant phenotype: PMID 26358779]
2. activity of Cd2ap [direct assay: PMID 26358779]
   occurs in: endothelial cell [PMID 26358779]